Regulon: PrpR regulon
Organism: Bordetella petrii DSM 12804
Source: RegPrecise 3
Regulator type: Transcription factor
Size: 4 genes in 2 operons
Method: comparative genomics reconstruction; positions are relative to the first gene's start codon
Biological process: Methylcitrate utilization
Effector: 2-methylcitrate
Regulator family: GntR/Others
Regulator locus tag: Bpet1813
Regulog: PrpR - Alcaligenaceae

Regulated operons:
- prpR-acnD-BAV2733. Sites: ATTGTCGACAAT at -72 (score 5); ATTGTCAACATG at -9 (score 3.7). Genes: prpR (Bpet1813): Propionate catabolism transcriptional regulator, GntR family; acnD (Bpet1814): Aconitate hydratase (EC 4.2.1.3)/2-methylcitrate dehydratase FeS dependent (EC 4.2.1.79); BAV2733 (Bpet1815): PrpF protein involved in 2-methylcitrate cycle.
- prpD. Sites: CATGTTGACAAT at -170 (score 3.7); ATTGTCGACAAT at -107 (score 5). Genes: prpD (Bpet1812): 2-methylcitrate dehydratase (EC 4.2.1.79).
